MNXR177831: trans-delta18-37-hydroxy-38-methyl-C58:1-[acp] reductase

Reaction: a 18-trans-cyclopropyl-37-methoxy-20,38-dimethyl-C60-meroacyl-[acp] = a trans-delta18-37-hydroxy-20,38-dimethyl-C58:1-[acp]
Not balanced or not checked.
Compounds:
- a 18-trans-cyclopropyl-37-methoxy-20,38-dimethyl-C60-meroacyl-[acp] (MNXM13060; metacycM:trans-18-CP-37-Mex-38-Me-C60-ACPs), C74H141N3O10PS*2, charge -1, SMILES [*]N[C@@H](COP(=O)([O-])OCC(C)(C)[C@@H](O)C(=O)NCCC(=O)NCCSC(=O)CCCCCCCCCCCCCCCCC[C@H]1C[C@@H]1C(C)CCCCCCCCCCCCCCCC(OC)C(C)CCCCCCCCCCCCCCCCCC)C([*])=O
- a trans-delta18-37-hydroxy-20,38-dimethyl-C58:1-[acp] (MNXM13104; metacycM:trans-D18-37-OH-38-Me-C58-1-ACPs), C72H137N3O10PS*2, charge -1, SMILES [*]N[C@@H](COP(=O)([O-])OCC(C)(C)[C@@H](O)C(=O)NCCC(=O)NCCSC(=O)CCCCCCCCCCCCCCCCC/C=C/C(C)CCCCCCCCCCCCCCCC(O)C(C)CCCCCCCCCCCCCCCCCC)C([*])=O
EC numbers: 2.1.1.79 (cyclopropane-fatty-acyl-phospholipid synthase)

The same reaction in each source database:
- ModelSEED rxn26626 (trans-delta18-37-hydroxy-38-methyl-C58:1-[acp] reductase; RXN1G-3256.c): a trans-delta18-37-hydroxy-38-methyl-C58:1-[acp] = a trans-methoxy-C60-meroacyl-[acp]
- ModelSEED rxn38608 (trans-delta18-37-hydroxy-38-methyl-C58:1-[acp] reductase; RXN1G-3256.d): a trans-delta18-37-hydroxy-38-methyl-C58:1-[acp] = a trans-methoxy-C60-meroacyl-[acp]
- ModelSEED rxn38609 (trans-delta18-37-hydroxy-38-methyl-C58:1-[acp] reductase; RXN1G-3256.n): a trans-delta18-37-hydroxy-38-methyl-C58:1-[acp] = a trans-methoxy-C60-meroacyl-[acp]
